prenylamine lactate
Homo sapiens, Comparative Toxicogenomics Database, MeSH C053347

Prenylamine lactate results in decreased activity of protein:
- KCNH2 (PMID 28551711)
